Organism: Homo sapiens
Source: CORUM
Cell line: monocytes, LPS-induced
Purification: anti bait coimmunoprecipitation
Reference: PMID 12391239

Subunits (2):
- MYD88 (MYD88 innate immune signal transduction adaptor): Myeloid differentiation primary response protein MyD88
- TLR4 (toll like receptor 4): Toll-like receptor 4

Complex: MYD88-TLR4 complex
LPS-induced formation of the TLR4-MyD88 complex is impaired in LPS-tolerant human monocytes.
Functions: pattern recognition receptor signaling pathway; toll-like receptor signaling pathway; response to lipopolysaccharide; toll-like receptor 4 signaling pathway; innate immune response
Disease: Tolerance against endotoxins, such as LPS, is a common phenomenon observed in blood from sepsis patients. (PMID:10811644)
